Ligand: 5S-HETE
Type: metabolite

Targets:
- OXER1 [OXER1] (agonist, full agonist; pEC50 6.5-7.2; human; PMID 7803484, 8387490, 16039985)
- TRPV1 [TRPV1] (activator, non-selective; human)